Pathway figure: Schematic metabolism of RFN20 and RF39
Paper: Phylogenomics of expanding uncultured environmental Tenericutes provides insights into their pathogenicity and evolutionary relationship with Bacilli. Yong Wang, et al. BMC Genomics. 2020;21:408. PMC7301438, Fig. 4
Candidate Homo sapiens genes, from OCR of the figure and alias matching: WDTC1, FES, RNF20, TRIM31

Caption: Schematic metabolism of RFN20 and RF39. We depicted the metabolic models based on gene annotation results of four representative genomes of RFN20 and RF39 (see Table ). Solid squares indicate presence of the genes responsible for a step or a pathway. The products depicted in the MEP/DOXP pathway are 1-deoxy-xylulose 5-P, 2-C-methyl-D-erythritol 4-P, 4-(Cytidine 5′-PP)-2-C-methyl-erythritol, 2-P-4-(cytidine 5′-PP)-2-C-methyl-erythritol, 2-C-methyl-erythritol 2,4-PP, 1-hydroxy-2-methyl-2-butenyl 4-PP, dimethylallyl-PP, isopentenyl-PP, and farnesyl-PP
